Compound: Denudatin B
KEGG compound C10554

[Properties]
Formula: C21H24O5
Exact mass: 356.1624
Mol weight: 356.41

[Classification]
Phytochemical compounds > Phenylpropanoids > Lignans > Neolignans

[Cross-references]
CAS: 87402-88-8
PubChem: 12737
ChEBI: 4401
KNApSAcK: C00000671
J-GLOBAL: J346.501B
